Cript: innate immunity interactions
Curated in InnateDB. Organism: Mus musculus.

Irf8 interacts with Cript (physical association; Cript dna). chromatin immunoprecipitation array, macrophage, ascites, PMID 21731497